MAN1A2 (Homo sapiens): relations recorded in Recon X
Pathway Commons derived these pairs by rule from the database's reactions. Any PMIDs belong to those reactions, and may not test the pair.

MAN1A2 catalyses a step that follows the step catalysed by MAN1A1 [PMID 9592125, 10915796]; MAN1C1 [PMID 9592125, 10915796].
MAN1A2 catalyses a step that precedes the step catalysed by MAN1A1 [PMID 9592125, 10915796]; MAN1C1 [PMID 9592125, 10915796]; MGAT1 [PMID 1702225, 1827260, 9592125, 10915796, 12621063].
MAN1A2 controls consumption of (alpha-D-mannosyl)7-beta-D-mannosyl-diacetylchitobiosyl-L-asparagine, isoform B (protein) [PMID 9592125, 10915796].
MAN1A2 controls production of D-mannose [PMID 9592125, 10915796].